Data on one enzyme class from the literature (BRENDA)

Natural substrates and products:
- ATP + H2O + phosphonate/out -> ADP + phosphate + phosphonate/in; Rattus norvegicus [Labudova 1999]

Source tissue:
- brain; Rattus norvegicus [Labudova 1999]
- heart; Rattus norvegicus [Labudova 1999]

Enzyme: EC 7.3.2.2: ABC-type phosphonate transporter.
Protein:
- Rattus norvegicus [Labudova 1999]

References:
[Labudova 1999] Labudova, O.; Yeghiazarjan, C.; Hoeger, H.; Lubec, G. Taurine modulates expression of transporters in rat brain and heart (1999), Amino Acids, 17, 301-313.